Transport systems of one family in the Transporter Classification Database (Holins).

Gp7 protein, putative holin of 85 aas and 1 TMS (Catalão et al. 2012).
  Example: Gp7 of mycobacterial phage Bethlehem [Mycobacterial phage]
  Protein: Q5J5L6 - Gp7 - Mycobacterium phage Bethlehem - 1 TMS

Gp29 putative holin of 91 aas and 1 TMS (Catalão et al. 2012).
  Example: Gp29 of mycobacterial phage ShiLan [Mycobacterial phage]
  Protein: G1DUM3 - Gp29 - Mycobacterium phage ShiLan

Gp31 putative holin of 77 aas and 1 TMS (Catalão et al. 2012).
  Example: Gp31 of mycobacterial phage Che8 [Mycobacterial phage]
  Protein: Q855H9 - Gp31 - Mycobacterium phage Che8

Together, these records describe The Mycobacterial 1 TMS Phage Holin (M1 Hol) Family (TC 1.E.35).